CAMK2B: innate immunity interactions
Curated in InnateDB. Organism: Homo sapiens.

- CAMK2B physically interacts with SQSTM1 (physical interaction). pull down, epithelial cell, kidney cell line, PMID 14702098